7(1)-hydroxychlorophyllide a + NADPH + O2 + H(+) = chlorophyllide b + NADP(+) + 2 H2O
Rhea reaction RHEA:22136

Left side:
- 7(1)-hydroxychlorophyllide a [71-hydroxychlorophyllide a(2−)]: CHEBI:83357; formula C35H32MgN4O6, charge -2; SMILES C=Cc1c(C)c2n3c1=CC1=[N+]4C(=Cc5c(C)c6c7n5[Mg-2]34[N+]3=C(C=2)[C@@H](C)[C@H](CCC(=O)[O-])C3=C7[C-](C(=O)OC)C6=O)C(CC)=C1CO
- NADPH [NADPH(4−)]: CHEBI:57783; formula C21H26N7O17P3, charge -4; SMILES NC(=O)C1=CN([C@@H]2O[C@H](COP(=O)([O-])OP(=O)([O-])OC[C@H]3O[C@@H](n4cnc5c(N)ncnc54)[C@H](OP(=O)([O-])[O-])[C@@H]3O)[C@@H](O)[C@H]2O)C=CC1
- O2 [dioxygen]: CHEBI:15379; formula O2, charge 0; SMILES O=O
- H(+) [hydron]: CHEBI:15378; formula H, charge 1; SMILES [H+]
Right side:
- chlorophyllide b [chlorophyllide b(2−)]: CHEBI:83356; formula C35H30MgN4O6, charge -2; SMILES C=Cc1c(C)c2n3c1=CC1=[N+]4C(=Cc5c(C)c6c7n5[Mg-2]34[N+]3=C(C=2)[C@@H](C)[C@H](CCC(=O)[O-])C3=C7[C-](C(=O)OC)C6=O)C(CC)=C1C=O
- NADP(+) [NADP(3−)]: CHEBI:58349; formula C21H25N7O17P3, charge -3; SMILES NC(=O)c1ccc[n+]([C@@H]2O[C@H](COP(=O)([O-])OP(=O)([O-])OC[C@H]3O[C@@H](n4cnc5c(N)ncnc54)[C@H](OP(=O)([O-])[O-])[C@@H]3O)[C@@H](O)[C@H]2O)c1
- 2 x H2O [water]: CHEBI:15377; formula H2O, charge 0; SMILES O
Reaction SMILES (left to right): C=CC1=C(C)/C2=C/C3=[N+]4C(=C5C6=C(C(=O)[C-]5C(=O)OC)/C(C)=C5/C=C7/C(CC)=C(CO)C8=[N+]7[Mg-2]4(N65)N2/C1=C\8)[C@@H](CCC(=O)[O-])[C@@H]3C.NC(=O)C1=CN([C@@H]2O[C@H](COP(=O)([O-])OP(=O)([O-])OC[C@H]3O[C@@H](N4C=NC5=C4N=CN=C5N)[C@H](OP(=O)([O-])[O-])[C@@H]3O)[C@@H](O)[C@H]2O)C=CC1.O=O.[H+]>>C=CC1=C(C)/C2=C/C3=[N+]4C(=C5C6=C(C(=O)[C-]5C(=O)OC)/C(C)=C5/C=C7/C(CC)=C(C=O)C8=[N+]7[Mg-2]4(N65)N2/C1=C\8)[C@@H](CCC(=O)[O-])[C@@H]3C.NC(=O)C1=CC=C[N+]([C@@H]2O[C@H](COP(=O)([O-])OP(=O)([O-])OC[C@H]3O[C@@H](N4C=NC5=C4N=CN=C5N)[C@H](OP(=O)([O-])[O-])[C@@H]3O)[C@@H](O)[C@H]2O)=C1.[H]O[H].[H]O[H]
Status: approved, chemically balanced.
Cross-references: MetaCyc RXN-7677; KEGG R08204
Comment: RHEA:22136 part of RHEA:30362

Literature: PMID:15086960, PMID:10468639, PMID:10758481
